Fanconi anemia curated map, based in the KEGG FA pathway
Exploring the druggable space around the Fanconi anemia pathway using machine learning and mechanistic models. Marina Esteban-Medina, et al. BMC Bioinformatics. 2019;20:370. PMC6604281, F1

Fanconi anemia curated map, based in the KEGG FA pathway. There are two protein complexes: RPA, composed of RPA1, RPA2, RPA3 and RPA4, and Core, composed of FANCM, FANCG, FANCL, FAAP100, FANCA, FANCB, UBE2T, STRA13, FANCC, FAAP24, HES1, FANCE, FANCF, BLM, RMI1, RMI2 and TOP3A. At the end of the effector nodes, whose names are taken for the circuits, a description of the main functionalities triggered by the signaling circuits can be found

Automatic matches of the figure's words to Homo sapiens gene names (unchecked): FANCM, FAAP24, TELO2, RFWD3, ATRIP, BRCA2, RAD51, ATR, FANCD2, FANCI, MLH1, WDR48, PMS2, XRCC2, PALB2, RAD51C, POLK, REV3L
